MIR548O (Homo sapiens): relations recorded in Comparative Toxicogenomics Database

MIR548O is affected by sodium arsenite [PMID 34032870].